Radiation-Induced Bystander Response: Mechanism and Clinical Implications
Radiation-Induced Bystander Response: Mechanism and Clinical Implications. Keiji Suzuki, et al. Adv Wound Care (New Rochelle). 2014 Jan 1;3(1):16-24. PMC3899946, Figure 2.

ATM-dependent DNA damage signaling pathway. ATM, a serine/threonine kinase, is activated by reorganization of a higher order chromatin structure caused by DSBs. Activated ATM phosphorylates various downstream effectors and mediates or initiates DNA damage responses, including DNA repair, cell cycle arrest, and cell death. ATM, ataxia-telangiectasia mutated; DSBs, DNA double-strand breaks. To see this illustration in color, the reader is referred to the web version of this article at www.liebertpub.com/wound

Automatic matches of the figure's words to Homo sapiens gene names (unchecked): H2AX, ATM, CDS1, MDC1, CDC25A, CDK2, CDC25C, BRCA1
